ITSN1 (Homo sapiens): relations recorded in Comparative Toxicogenomics Database
This database curates links between chemicals and genes. Its gene-to-gene pairs are inferred by rule, often only because both genes are linked to the same chemical, so the cited papers may not show a direct effect.

ITSN1 has its state changed by AQP7 [PMID 11972053, 32406909]; AQP9 [PMID 11972053, 19341753, 32406909]; AS3MT [PMID 28537708, 32406909]; CTSL [PMID 23968587, 32406909]; GSTO1 [PMID 16930657, 32406909]; PNP [PMID 12928150, 19248796, 32406909]; SLCO1B1 [PMID 16479312, 32406909].
ITSN1 is affected by (-)-epigallocatechin 3-gallate [PMID 22079256]; 2,2',4,4'-Tetrabromodiphenyl ether [PMID 23146750]; 2,3,7,8-tetrachlorodibenzodioxine [PMID 21296121, 32109520]; 2-methylcholine [PMID 21179406]; 3,3',4,4',5-pentachlorobiphenyl [PMID 23146750]; 4,4'-sulfonyldiphenol [PMID 34186270]; 4-hydroxynon-2-enal [PMID 12419474]; Aflatoxin B2 alpha [PMID 30157460]; Bisphenol B [PMID 34186270]; N(alpha)-methyl-L-tryptophan [PMID 31054353]; aflatoxin B1 [PMID 21641981, 27153756, 30157460]; all-trans-retinoic acid [PMID 33167477]; arsenite(3-) [PMID 32406909]; benzo[a]pyrene [PMID 20064835, 20713471, 26001963, 27901495, 30157460]; benzo[a]pyrene diol epoxide I [PMID 19150397]; benzo[e]pyrene [PMID 30157460]; butanal [PMID 26079696]; cadmium atom [PMID 35301059]; caffeine [PMID 35688186]; cisplatin [PMID 27392435]; clothianidin [PMID 31626844]; cobalt dichloride [PMID 19320972, 19376846]; crocidolite asbestos [PMID 29523930]; cyclosporin A [PMID 19770486, 20106945]; formaldehyde [PMID 23649840].
ITSN1 is affected by hexadecanoic acid [PMID 28073184]; hydralazine [PMID 17183730]; ivermectin [PMID 32959892]; methapyrilene [PMID 30157460]; potassium chromate [PMID 22079256]; quercetin [PMID 21632981]; sunitinib [PMID 31533062]; tert-butyl hydroperoxide [PMID 12419474]; testosterone [PMID 33359661]; valproic acid [PMID 17183730, 23179753, 25979313, 27188386, 28001369, 29154799 and 1 more].
ITSN1 is in a complex with G3BP1.